Pathways of l-proline biosynthesis
Ornithine cyclodeaminase/μ-crystallin homolog from the hyperthermophilic archaeon Thermococcus litoralis functions as a novel Δ1-pyrroline-2-carboxylate reductase involved in putative trans-3-hydroxy-l-proline metabolism. Seiya Watanabe, et al. FEBS Open Bio. 2014;4:617-626. PMC4141209, Fig. 1

(A) Pathways of l-proline biosynthesis. (B) Proposed hydrolytic (Scheme I) and non-hydrolytic schemes (Scheme II) for the conversion of l-ornithine to l-proline by OCD . Step 6 corresponds to the reaction by Pyr2C reductase. Asterisks indicate putative intermediates. (C) T3LHyp pathway and the metabolic network with d-proline. (D) Schematic gene clusters related to T3LHyp and/or proline metabolism of archaea (A) and bacteria (B). Putative genes in the box were purified and characterized in this study (see (E)). TlLhpI gene was fused with OCC_00362 and OCC_00367 genes (Supplementary Methods). C–C and C–T indicate a pair of catalytic amino acid residues of proline racemase superfamily enzymes (see ). Gray putative genes are sequentially similar to other (amino acid) transporters. (E) Purification of recombinant His6 tag proteins. Five micrograms each of purified protein were applied to 12% (w/v) gel (also (F)). (F) Purification of recombinant His6 tag TlLhpI mutants.
